Type: small molecule
Organism: Homo sapiens

Targets:
- [this small molecule] up-regulates the activity of PYGB by chemical activation. PMID 3346228
- [this small molecule] up-regulates the quantity of alpha-D-glucose 1-phosphate(2-) (small molecule) as its precursor. PMID 3346228
- [this small molecule] up-regulates the quantity of α-D-glucose (small molecule) as its precursor. PMID 3346228

Regulator: glycogen
Identifier: CHEBI:28087